acrylyl-CoA reductase (NADPH)
Rhea reaction RHEA:26454

Enzyme classification: EC 1.3.1.84, acrylyl-CoA reductase (NADPH)
Equation: propanoyl-CoA + NADP(+) = acryloyl-CoA + NADPH + H(+)
Left side:
- propanoyl-CoA [propionyl-CoA(4−)]: CHEBI:57392; formula C24H36N7O17P3S, charge -4; SMILES CCC(=O)SCCNC(=O)CCNC(=O)[C@H](O)C(C)(C)COP(=O)([O-])OP(=O)([O-])OC[C@H]1O[C@@H](n2cnc3c(N)ncnc32)[C@H](O)[C@@H]1OP(=O)([O-])[O-]
- NADP(+) [NADP(3−)]: CHEBI:58349; formula C21H25N7O17P3, charge -3; SMILES NC(=O)c1ccc[n+]([C@@H]2O[C@H](COP(=O)([O-])OP(=O)([O-])OC[C@H]3O[C@@H](n4cnc5c(N)ncnc54)[C@H](OP(=O)([O-])[O-])[C@@H]3O)[C@@H](O)[C@H]2O)c1
Right side:
- acryloyl-CoA [acryloyl-CoA(4−)]: CHEBI:57367; formula C24H34N7O17P3S, charge -4; SMILES C=CC(=O)SCCNC(=O)CCNC(=O)[C@H](O)C(C)(C)COP(=O)([O-])OP(=O)([O-])OC[C@H]1O[C@@H](n2cnc3c(N)ncnc32)[C@H](O)[C@@H]1OP(=O)([O-])[O-]
- NADPH [NADPH(4−)]: CHEBI:57783; formula C21H26N7O17P3, charge -4; SMILES NC(=O)C1=CN([C@@H]2O[C@H](COP(=O)([O-])OP(=O)([O-])OC[C@H]3O[C@@H](n4cnc5c(N)ncnc54)[C@H](OP(=O)([O-])[O-])[C@@H]3O)[C@@H](O)[C@H]2O)C=CC1
- H(+) [hydron]: CHEBI:15378; formula H, charge 1; SMILES [H+]
Reaction SMILES (left to right): CCC(=O)SCCNC(=O)CCNC(=O)[C@H](O)C(C)(C)COP(=O)([O-])OP(=O)([O-])OC[C@H]1O[C@@H](N2C=NC3=C2N=CN=C3N)[C@H](O)[C@@H]1OP(=O)([O-])[O-].NC(=O)C1=CC=C[N+]([C@@H]2O[C@H](COP(=O)([O-])OP(=O)([O-])OC[C@H]3O[C@@H](N4C=NC5=C4N=CN=C5N)[C@H](OP(=O)([O-])[O-])[C@@H]3O)[C@@H](O)[C@H]2O)=C1>>C=CC(=O)SCCNC(=O)CCNC(=O)[C@H](O)C(C)(C)COP(=O)([O-])OP(=O)([O-])OC[C@H]1O[C@@H](N2C=NC3=C2N=CN=C3N)[C@H](O)[C@@H]1OP(=O)([O-])[O-].NC(=O)C1=CN([C@@H]2O[C@H](COP(=O)([O-])OP(=O)([O-])OC[C@H]3O[C@@H](N4C=NC5=C4N=CN=C5N)[C@H](OP(=O)([O-])[O-])[C@@H]3O)[C@@H](O)[C@H]2O)C=CC1.[H+]
Status: approved, chemically balanced.
Gene Ontology function: GO:0043957 acryloyl-CoA reductase (NADPH) activity
Cross-references: MetaCyc RXN-9087

Enzymes curated in Swiss-Prot (5 proteins, 5 organisms):
- Cereibacter sphaeroides (strain ATCC 17023 / DSM 158 / JCM 6121 / CCUG 31486 / LMG 2827 / NBRC 12203 / NCIMB 8253 / ATH 2.4.1.) (Rhodobacter sphaeroides): acuI, Acrylyl-CoA reductase AcuI (Q3J6K9; experimental; PMID:22056933)
- Metallosphaera sedula (strain ATCC 51363 / DSM 5348 / JCM 9185 / NBRC 15509 / TH2): Msed_1426, Acryloyl-coenzyme A reductase (A4YGN2; experimental; PMID:19429610)
- Sulfurisphaera tokodaii (strain DSM 16993 / JCM 10545 / NBRC 100140 / 7) (Sulfolobus tokodaii): STK_04800, Acryloyl-coenzyme A reductase (Q975C8; experimental; PMID:19429610)
- Escherichia coli (strain K12): acuI, Probable acrylyl-CoA reductase AcuI (P26646)
- Ruegeria pomeroyi (strain ATCC 700808 / DSM 15171 / DSS-3) (Silicibacter pomeroyi): acuI, Acrylyl-CoA reductase AcuI (Q5LS56)

Literature: PMID:19429610, PMID:18079405
